Pathway figure: Hepcidin Signaling in Health and Disease: Ironing Out the Details
Paper: Hepcidin Signaling in Health and Disease: Ironing Out the Details. Kris V. Kowdley, et al. Hepatol Commun. 2021 May;5(5):723-735. PMC8122377, F3
Candidate Homo sapiens genes, from OCR of the figure and alias matching: MYD88, SMAD4, SMAD5, SMAD1, STAT3
Candidate Mus musculus genes, from OCR of the figure and alias matching: Myd88, Smad4, Smad5, Smad1, Stat3

Caption: Increased hepcidin production in response to inflammation (adapted from Camaschella et al.()). The current evidence suggests that inflammation influences hepcidin expression primarily through the JAK‐STAT pathway. Increased LPS produced in the setting of infection or inflammation increases production of IL‐6 in macrophages through TLR4 binding. IL‐6 then binds to its receptor on hepatocytes and may bind directly to hepatocytes, resulting in activation of the JAK2‐STAT3 signaling pathway through phosphorylation of STAT3; phosphorylated STAT3 then enters the nucleus and increases hepcidin transcription by binding to the STAT3 responsive element on the hepcidin promoter. LPS‐activated myeloid differentiation protein 88 in hepatocytes may also increase SMAD signaling through SMAD4. In addition, it has been proposed from observations in animals that cross‐talk between BMP and STAT3 may also contribute to hepcidin expression. Abbreviations: BRE, BMP responsive element; FPN, ferroportin; MYD888, myeloid differentiation protein 88; SRE, STAT3 responsive element.
